(E)-non-2-enoate (cpd38485) in ModelSEED biochemistry

formula C9H15O2, charge -1; SMILES CCCCCC/C=C/C(=O)[O-]; InChIKey ADLXTJMPCFOTOO-BQYQJAHWSA-M

Synonyms: (2E)-non-2-enoate

ChEBI 143908

Formed in:
- H2O + NADP + (E)-2-nonen-1-al => NADPH + 2 H+ + (E)-non-2-enoate (rxn54912)
- H2O + NAD + (E)-2-nonen-1-al => NADH + 2 H+ + (E)-non-2-enoate (rxn56781)